R547
Type: chemical
Organism: Homo sapiens
Identifier: CID:6918852

Targets:
R547 (chemical) down-regulates CCNB1 by chemical inhibition. Other
R547 (chemical) down-regulates CCND1 by chemical inhibition. Other
R547 (chemical) down-regulates CCNE1 by chemical inhibition. Other
R547 (chemical) down-regulates the activity of CDK1 by chemical inhibition. PMID 22037378
R547 (chemical) down-regulates CDK1 by chemical inhibition. Other
R547 (chemical) down-regulates the activity of CDK2 by chemical inhibition. PMID 22037378
R547 (chemical) down-regulates CDK2 by chemical inhibition. Other
R547 (chemical) down-regulates CDK4 by chemical inhibition. Other
R547 (chemical) down-regulates the activity of CDK4 by chemical inhibition. PMID 22037378